Phosphoenolpyruvate phosphomutase (SEED subsystem)

Functional roles, each with the reactions it catalyses.

2-aminoethylphosphonate:pyruvate aminotransferase (EC 2.6.1.37)
  rxn02900: Pyruvate + Ciliatine <=> L-Alanine + Phosphonoacetaldehyde

Class: Phosphorus Metabolism